MNXR136285: palmitoyl-lipoteichoic acid synthesis (n=24), linked, unsubstituted

Reaction: 24 CMP + Palmitoyllipoteichoic acid (n=24), linked, unsubstituted = Diglucosyl-1,2 dipalmitoylglycerol + 24 CDP-glycerol
Not balanced or not checked.
Compounds:
- CMP (MNXM1103302; chebi:60377), C9H12N3O8P, charge -2, SMILES NC1=NC(=O)N([C@@H]2O[C@H](COP(=O)([O-])[O-])[C@@H](O)[C@H]2O)C=C1
- Palmitoyllipoteichoic acid (n=24), linked, unsubstituted (MNXM5882; seedM:cpd15746)
- Diglucosyl-1,2 dipalmitoylglycerol (MNXM6247; seedM:cpd15728)
- CDP-glycerol (MNXM740148; chebi:58311), C12H19N3O13P2, charge -2, SMILES NC1=NC(=O)N([C@@H]2O[C@H](COP(=O)([O-])OP(=O)([O-])OC[C@H](O)CO)[C@@H](O)[C@H]2O)C=C1
EC numbers: 2.7.8.12 (teichoic acid poly(glycerol phosphate) polymerase)

The same reaction in each source database:
- ModelSEED rxn10289 (palmitoyl-lipoteichoic acid synthesis (n=24), linked, unsubstituted): 24 CDPglycerol + Diglucosyl-1,2 dipalmitoylglycerol = 24 CMP + 24 H+ + Palmitoyllipoteichoic acid (n=24), linked, unsubstituted
